# golidocitinib
Type: synthetic organic, approved drug

Targets:
1. Janus kinase 1 [JAK1] (inhibitor, inhibition, selective; pIC50 7.2; human; PMID 32297743)
2. Janus kinase 2 [JAK2] (inhibitor, inhibition; pIC50 4.8; human; PMID 32297743)
3. tyrosine kinase 2 [TYK2] (inhibitor, inhibition; pIC50 5.6; human; PMID 32297743)